# melanoma-associated antigen p97
KEGG ortholog K06569
Symbol: MFI2, CD228

[Functional classification]
KEGG Orthology (KO) > Brite Hierarchies > Protein families: signaling and cellular processes > CD molecules
CD molecules > Proteins

[Genes in model organisms]
Homo sapiens (human): MELTF
Mus musculus (house mouse): Meltf
Rattus norvegicus (rat): Meltf
Danio rerio (zebrafish): meltf

[References]
Rose TM et al. Primary structure of the human melanoma-associated antigen p97 (melanotransferrin) deduced from the mRNA sequence. Proc Natl Acad Sci U S A 83:1261-5 (1986) PMID:2419904
Kennard ML et al. A novel iron uptake mechanism mediated by GPI-anchored human p97. EMBO J 14:4178-86 (1995) PMID:7556058
